6-Hydroxyflavone (cpd09838) in ModelSEED biochemistry

formula C15H10O3, charge 0, mass 238.0; SMILES O=c1cc(-c2ccccc2)oc2ccc(O)cc12; InChIKey GPZYYYGYCRFPBU-UHFFFAOYSA-N

Synonyms: 6-Hydroxy-2-phenyl-4-benzopyrone; 6-hydroxy-2-phenyl-4-benzopyrone; 6-monohydroxyflavone

KEGG C14137; MetaCyc CPD-8138

Consumed in:
- 6-Hydroxyflavone + UDP-GLUCOSE => UDP + H+ + 6-O-beta-D-glucosyl-6-hydroxyflavone (rxn24847, EC 2.4.1.-)
- UDP-glucose + 6-Hydroxyflavone => UDP + H+ + 6-O-beta-D-glucosyl-6-hydroxyflavone (rxn37353, EC 2.4.1.-)